CBF3 regulon
Arabidopsis thaliana, ATRM (Arabidopsis Transcriptional Regulatory Map)

Regulator gene: AT4G25480, dehydration response element B1A

Activated targets (17):
- GOLS3 (AT1G09350), galactinol synthase 3: PMID 11846875
- COR47 (AT1G20440), cold-regulated 47: PMID 17416732, 12068110, 15834008, 12164808, 14673034
- ERD10 (AT1G20450), Dehydrin family protein: PMID 12164808, 14673034
- AT1G20620, catalase 3: PMID 12114563
- RAP2.6 (AT1G43160), uncharacterized protein: PMID 15173567
- RAP2.1 (AT1G46768), uncharacterized protein: PMID 20230648, 15173567
- LTP (AT2G15050), lipid transfer protein: PMID 18441337
- COR15b (AT2G42530), cold regulated 15b: PMID 15728337, 16617101
- COR15A (AT2G42540), cold-regulated 15a: PMID 17416732, 16617101, 12068110, 11340180, 15834008, 12164808, 14673034
- PP2CA (AT3G11410), protein phosphatase 2CA: PMID 15834008
- HSP70 (AT3G12580), heat shock protein 70: PMID 15834008
- LTI30 (AT3G50970), dehydrin family protein: PMID 18088305
- KIN1 (AT5G15960), stress-responsive protein (KIN1) / stress-induced protein (KIN1): PMID 17416732, 16617101, 12068110, 11340180, 15834008
- KIN2 (AT5G15970), stress-responsive protein (KIN2) / stress-induced protein (KIN2) / cold-responsive protein (COR6.6) / cold-regulated protein (COR6.6): PMID 15728337, 16617101, 12068110, 11340180, 15834008, 12164808, 14673034
- RGL3 (AT5G17490), RGA-like protein 3: PMID 18643985
- RD22 (AT5G25610), BURP domain-containing protein: PMID 11340180
- LTI78 (AT5G52310), low-temperature-responsive protein 78 (LTI78) / desiccation-responsive protein 29A (RD29A): PMID 16913865, 12376631, 21408135, 9707537, 11340180, 12164808, 10097388, 14673034
